RRH (retinal pigment epithelium-derived rhodopsin homolog)
Signalling relations curated in SPIKE. Organism: Homo sapiens.

- Member of: Rhodopsin-alpha (family)